Equation: a 3-oxo-5alpha-steroid + NADP(+) = a 3-oxo-Delta(4)-steroid + NADPH + H(+)
Left side:
- a 3-oxo-5alpha-steroid [3-oxo-5α-steroid]: CHEBI:13601; formula C19H29OR, charge 0; SMILES *C1CCC2C3CC[C@H]4CC(=O)CCC4(C)C3CCC12C
- NADP(+) [NADP(3−)]: CHEBI:58349; formula C21H25N7O17P3, charge -3; SMILES NC(=O)c1ccc[n+]([C@@H]2O[C@H](COP(=O)([O-])OP(=O)([O-])OC[C@H]3O[C@@H](n4cnc5c(N)ncnc54)[C@H](OP(=O)([O-])[O-])[C@@H]3O)[C@@H](O)[C@H]2O)c1
Right side:
- a 3-oxo-Delta(4)-steroid [3-oxo-Δ4 steroid]: CHEBI:47909; formula C19H27OR, charge 0; SMILES *C1CCC2C3CCC4=CC(=O)CCC4(C)C3CCC12C
- NADPH [NADPH(4−)]: CHEBI:57783; formula C21H26N7O17P3, charge -4; SMILES NC(=O)C1=CN([C@@H]2O[C@H](COP(=O)([O-])OP(=O)([O-])OC[C@H]3O[C@@H](n4cnc5c(N)ncnc54)[C@H](OP(=O)([O-])[O-])[C@@H]3O)[C@@H](O)[C@H]2O)C=CC1
- H(+) [hydron]: CHEBI:15378; formula H, charge 1; SMILES [H+]
Reaction SMILES (left to right): *C1CCC2C3CC[C@@]4([H])CC(=O)CCC4(C)C3CCC12C.NC(=O)C1=CC=C[N+]([C@@H]2O[C@H](COP(=O)([O-])OP(=O)([O-])OC[C@H]3O[C@@H](N4C=NC5=C4N=CN=C5N)[C@H](OP(=O)([O-])[O-])[C@@H]3O)[C@@H](O)[C@H]2O)=C1>>*C1CCC2C3CCC4=CC(=O)CCC4(C)C3CCC12C.NC(=O)C1=CN([C@@H]2O[C@H](COP(=O)([O-])OP(=O)([O-])OC[C@H]3O[C@@H](N4C=NC5=C4N=CN=C5N)[C@H](OP(=O)([O-])[O-])[C@@H]3O)[C@@H](O)[C@H]2O)C=CC1.[H+]
Status: approved, chemically balanced.
Specific form of: a 3-oxo-5alpha-steroid + A = a 3-oxo-Delta(4)-steroid + AH2 (RHEA:13805)
General form of 9 reaction(s):
- 5alpha-pregnane-3,20-dione + NADP(+) = progesterone + NADPH + H(+) (RHEA:21952)
- 5alpha-cholestan-3-one + NADP(+) = cholest-4-en-3-one + NADPH + H(+) (RHEA:24552)
- androst-4-ene-3,17-dione + NADPH + H(+) = 5alpha-androstan-3,17-dione + NADP(+) (RHEA:50816)
- 17beta-hydroxy-5alpha-androstan-3-one + NADP(+) = testosterone + NADPH + H(+) (RHEA:50820)
- 5alpha-campestan-3-one + NADP(+) = campest-4-en-3-one + NADPH + H(+) (RHEA:54416)
- (22S,24R)-22-hydroxy-5alpha-ergostan-3-one + NADP(+) = (22S)-22-hydroxycampest-4-en-3-one + NADPH + H(+) (RHEA:69987)
- 3-dehydro-6-deoxoteasterone + NADP(+) = (22R,23R)-22,23-dihydroxycampest-4-en-3-one + NADPH + H(+) (RHEA:69991)
- 11beta-hydroxyprogesterone + NADPH + H(+) = 11beta-hydroxy-5alpha-pregnan-3,20-dione + NADP(+) (RHEA:84191)
- 11-oxoprogesterone + NADPH + H(+) = 5alpha-pregnan-3,11,20-trione + NADP(+) (RHEA:84195)

Enzymes curated in Swiss-Prot (22 proteins, 15 organisms):
- Arabidopsis thaliana (Mouse-ear cress): DET2 (Q38944; experimental; PMID:10398719, PMID:15993049, PMID:9108014)
- Brachypodium distachyon (Purple false brome) (Trachynia distachya): DET2 (I1HTF7; experimental; PMID:32146811)
- Gossypium hirsutum (Upland cotton) (Gossypium mexicanum): DET2 (Q2QDF6; experimental; PMID:17565582)
- Homo sapiens (Human): SRD5A1 (P18405; physiological direction right-to-left; experimental; PMID:2339109, PMID:23685396); SRD5A2 (P31213; physiological direction right-to-left; experimental; PMID:10898110, PMID:23685396); SRD5A3 (Q9H8P0; physiological direction right-to-left; curator inference; PMID:26855069)
- Rattus norvegicus (Rat): Srd5a1 (P24008; physiological direction right-to-left; experimental; PMID:2339109); Srd5a2 (P31214; physiological direction right-to-left; experimental; PMID:1527072); Srd5a3 (Q5RJM1; physiological direction right-to-left; by similarity)
- Solanum lycopersicum (Tomato) (Lycopersicon esculentum): DET2 (Q5K2N1; experimental; PMID:15993049)
- Ailuropoda melanoleuca (Giant panda): SRD5A3 (D2HBV9; physiological direction right-to-left; by similarity)
- Bos taurus (Bovine): SRD5A1 (A5PJS2; physiological direction right-to-left; by similarity)
- Danio rerio (Zebrafish) (Brachydanio rerio): srd5a3 (Q5RIU9; physiological direction right-to-left; by similarity)
- Macaca fascicularis (Crab-eating macaque) (Cynomolgus monkey): SRD5A1 (Q28891; physiological direction right-to-left; by similarity); SRD5A2 (Q28892; by similarity)
- Mesocricetus auratus (Golden hamster): Srd5a3 (C7T2J9; physiological direction right-to-left; by similarity)
- Mus musculus (Mouse): Srd5a1 (Q68FF9; physiological direction right-to-left; by similarity); Srd5a2 (Q99N99; physiological direction right-to-left; by similarity); Srd5a3 (Q9WUP4; physiological direction right-to-left; by similarity)
- Sus scrofa (Pig): SRD5A2 (O18765; by similarity)
- Xenopus laevis (African clawed frog): srd5a3 (Q8AVI9; physiological direction right-to-left; by similarity)
- Xenopus tropicalis (Western clawed frog) (Silurana tropicalis): srd5a3 (Q0P4J9; physiological direction right-to-left; by similarity)

Literature: PMID:17565582, PMID:8486680, PMID:10398719, PMID:15993049, PMID:10898110, PMID:9108014, PMID:1527072

Enzyme classification: EC 1.3.1.22, 3-oxo-5alpha-steroid 4-dehydrogenase (NADP(+))
Gene Ontology function: GO:0047751 3-oxo-5-alpha-steroid 4-dehydrogenase (NADP+) activity
Cross-references: MetaCyc 1.3.99.5-RXN
Rhea entry RHEA:54384.
